A compound

Properties:
- Formula: C16H23NO2
- Exact mass: 261.1729
- Mol weight: 261.36

Pathways:
- Local analgesics (map07015)

The compound described above: Hexylcaine
KEGG compound C14172

Cross-references:
- CAS: 532-77-4
- PubChem: 7846984
- ChEBI: 34791
- J-GLOBAL: J38.383J
